Primary nutrient sensors in plants
Primary nutrient sensors in plants. Dorina Podar, et al. iScience. 2022 Apr 15;25(4):104029. PMC8933713, F3

Monovalent cation signalingWhen the concentration of external Na+ (or other monovalent cations) is low, no or little binding of Na+ to the negative charge of the primary sensor GIPC sphingolipid occurs. High levels of Na+ cause electrostatic interaction between GIPC and the cations, which affects the membrane surface potential. The change in membrane voltage could promote opening of voltage dependent Ca2+-permeable channels and evoke a subsequent Ca2+ signal. The latter is translated into transcriptional regulation and well-characterized Ca2+-based signaling cascades such as the SOS Na+ extrusion pathway, activated by the CBL-CIPK interaction ().GIPC, glycosyl inositol phosphoryl ceramide; CBL, calcineurin binding protein like; CIPK, CBL-interacting kinase. Figure created with BioRender.com.
